EC 7.1.1.2: NADH:ubiquinone reductase (H+-translocating) (BRENDA) (part 1 of 12)
BRENDA pathways: oxidative phosphorylation
MetaCyc pathways: Fe(II) oxidation; NAD(P)/NADPH interconversion; NADH to cytochrome bd oxidase electron transfer I; NADH to cytochrome bd oxidase electron transfer II; NADH to cytochrome bo oxidase electron transfer I; NADH to cytochrome bo oxidase electron transfer II; NADH to dimethyl sulfoxide electron transfer; NADH to fumarate electron transfer; NADH to hydrogen peroxide electron transfer; NADH to trimethylamine N-oxide electron transfer; aerobic respiration I (cytochrome c); aerobic respiration II (cytochrome c) (yeast); aerobic respiration III (alternative oxidase pathway); menaquinol-4 biosynthesis II; mitochondrial NADPH production (yeast); nitrate reduction VIII (dissimilatory); nitrate reduction VIIIb (dissimilatory); superpathway of photosynthetic hydrogen production; vitamin K-epoxide cycle
KEGG pathways: Biosynthesis of secondary metabolites; Ubiquinone and other terpenoid-quinone biosynthesis

Protein in Bos taurus: studied in [Hatefi 1976, Ragman 1986, Finel 1994, Kowal 1986, Grivennikova 2001, Degli Esposti 1994, Hatefi 1985, Yagi 1990, Galante 1979, Zakharova 2002, Grivennikova 2003b, Andreani 2004, Nakashima 2002, Hano 2003a, Hano 2003b, Loskovich 2005, Sherwood 2006, Abe 2005, Yano 2005, Sharpley 2006a, Duval 2006, Fujita 2006, Vinogradov 2005, Gostimskaya 2006, Ichimaru 2006]; studied in [Chen 2005, Sharpley 2006b, Gabaldon 2005, Kussmaul 2006, Abe 2008, Reda 2008, King 2009, Ohnishi 2008, Chapuis 2009, Ohnishi 2010, Bironaite 1991, Cenas 1991, Birrell 2013, Chen 2010, Grivennikova 2011, Birrell 2011, Roberts 2012, Jones 2016]; rotenone-sensitive enzyme complex [Ushakova 1999]; NDH-1 [Satoh 1996]; NDUFS2 (P17694) [Murai 2009]
Reaction and mechanism in Bos taurus: NADH + ubiquinone + 6 H+[side 1] = NAD+ + ubiquinol + 7 H+[side 2] (reaction mechanism, overview) [Birrell 2013]; NADH + ubiquinone + 6 H+[side 1] = NAD+ + ubiquinol + 7 H+[side 2] (tri-bi enzyme mechanism combined with a simple model of the conformational changes associated with proton transport, hybrid ping-pong rapid-equilibrium random bi-bi catalytic mechanism, kinetic mechanism and general kinetic model for conformational change in a tri-bi enzyme mechanism, overview) [Chen 2010]
Natural substrates and products in Bos taurus: NADH + ubiquinone -> ? (proton-translocating enzyme) [Satoh 1996]; NADH + ubiquinone -> ? (vectorial electron translocation is coupled to electron transfer) [Hatefi 1985]; NADH + H+ + ubiquinone -> NAD+ + ubiquinol [Abe 2008]; NADH + H+ + ubiquinone-10 -> NAD+ + ubiquinol-10 (the natural substrate ubiquinone-10 is extremely hydrophobic) [King 2009]; NADH + ubiquinone + 6 H+[side 1] -> NAD+ + ubiquinol + 7 H+[side 2] [Birrell 2013, Chen 2010, Birrell 2011, Roberts 2012]; no redox-coupled Na+ transport, but the deactive form of complex I, which is formed spontaneously when enzyme turnover is precluded by lack of substrates, is a Na+/H+ antiporter. The antiporter activity is Na+-specific and is abolished upon reactivation by the addition of substrates and by the complex I inhibitor rotenone. It is specific for Na+ over K+ [Roberts 2012]
Substrates and products in Bos taurus: 2 ferricyanide + NADH -> 2 ferrocyanide + NAD+ + H+ (activity is 27.4fold of the activity with ubiquinone-1) [Hatefi 1976]; 2 ferricyanide + NADPH -> 2 ferrocyanide + NADP+ + H+ (0.13% of the activity with NADH and ferricyanide) [Hatefi 1976]; 2 ferricytochrome c + NADH -> 2 ferrocytochrome c + NAD+ + H+ (12%-16% of the activity with ubiquinone-1) [Hatefi 1976]; NADH + 2-methylnaphthoquinone -> NAD+ + 2-methylnaphthalene-1,4-diol (7.6% of the activity with ubiquinone-1) [Hatefi 1976]; NADH + ferricytochrome c -> NAD+ + H+ + ferrocytochrome c [Hatefi 1976]; NADH + ubiquinone -> NAD+ + ubiquinol [Hatefi 1976, Ragman 1986, Finel 1994, Kowal 1986, Ushakova 1999, Grivennikova 2001, Degli Esposti 1994, Hatefi 1985, Yagi 1990, Galante 1979, Loskovich 2005, Abe 2005, Duval 2006, Fujita 2006, Vinogradov 2005, Gostimskaya 2006, Ichimaru 2006, Gabaldon 2005, Kussmaul 2006]; NADH + ubiquinone-1 -> NAD+ + ubiquinol-1 [Hatefi 1976, Ushakova 1999, Hatefi 1985]; NADH + ubiquinone-6 -> NAD+ + ubiquinol-6 (86% of the activity with ubiquinone-1) [Hatefi 1976]; 2 ferricyanide + NADH -> 2 ferrocyanide + NAD+ + H+ [Finel 1994, Galante 1979, Sharpley 2006a, Chen 2005, Bironaite 1991, Cenas 1991]; NADH + decylubiquinone -> NAD+ + decylubiquinol (no activity with the enzymatically active subcomplexes Ilambda, IS, and IlamdaS at similar rates to complex I) [Finel 1994]; NADH + ubiquinone-1 -> NAD+ + ubiquinol-1 (reaction is catalyzed by the enzymatically active subcomplexes Ilambda, IS, and IlamdaS at similar rates to complex I) [Finel 1994]; NADH + decylubiquinone -> NAD+ + decylubiquinol [Kowal 1986, Hano 2003a, Sherwood 2006, Sharpley 2006a, Sharpley 2006b]; NADH + ubiquinone -> NAD+ + ubiquinol (proton-translocating enzyme) [Satoh 1996]; 2 ferricyanide + NADPH -> 2 ferrocyanide + NADP+ + H+ (about 1% of the activity with NADH) [Galante 1979]; 2 ferricytochrome c + NADH -> 2 ferrocytochrome c + NAD+ + H+ [Galante 1979, Vinogradov 2005, Chen 2005, Kussmaul 2006]; NADH-NADP transhydrogenation at a very slow rate [Galante 1979]; NADH + 2-methylnaphthoquinone -> NAD+ + 2-methylnaphthalene-1,4-diol [Galante 1979]; NADH + oxidized 2,6-dichlorophenolindophenol + H+ -> NAD+ + reduced 2,6-dichlorophenolindophenol [Galante 1979, Chen 2005]; NADPH + 2-methylnaphthoquinone -> NADP+ + ? (about 1% of the activity with NADH) [Galante 1979]; deamino-NADH + ubiquinone + H+[side 1] -> deamino-NAD+ + ubiquinol + H+[side 2] [Zakharova 2002]; NADH + 3'-acetyl pyridine adenine dinucleotide -> NAD+ + ? [Zakharova 2002]
Substrates and products in Bos taurus: NADH + H+ + coenzyme Q1 -> NAD+ + reduced coenzyme Q1 [Grivennikova 2003b, Hano 2003a]; NADH + 2,3-dimethoxy-5-methyl-6-[(6-methyl-2,3-dihydroimidazo[2,1-b][1,3]thiazol-5-yl)methyl]benzo-1,4-quinone -> NAD+ + ? [Andreani 2004]; NADH + 2,3-dimethoxy-5-methyl-6-[(6-methylimidazo[2,1-b][1,3]thiazol-5-yl)methyl]benzo-1,4-quinone -> NAD+ + 2,3-dimethoxy-5-methyl-6-[(6-methylimidazo[2,1-b][1,3]thiazol-5-yl)methyl]benzene-1,4-diol [Andreani 2004]; NADH + 2,3-dimethoxy-5-methyl-6-[(6-phenylimidazo[2,1-b][1,3]thiazol-5-yl)methyl]benzo-1,4-quinone -> NAD+ + 2,3-dimethoxy-5-methyl-6-[(6-phenylimidazo[2,1-b][1,3]thiazol-5-yl)methyl]benzene-1,4-diol [Andreani 2004]; NADH + 2-[(2,6-dimethylimidazo[2,1-b][1,3]thiazol-5-yl)methyl]-5,6-dimethoxy-3-methylbenzo-1,4-quinone -> NAD+ + 2-[(2,6-dimethylimidazo[2,1-b][1,3]thiazol-5-yl)methyl]-5,6-dimethoxy-3-methylbenzene-1,4-diol [Andreani 2004]; NADH + 2-[(2-chloro-6-methylimidazo[2,1-b][1,3]thiazol-5-yl)methyl]-5,6-dimethoxy-3-methylbenzo-1,4-quinone -> NAD+ + 2-[(2-chloro-6-methylimidazo[2,1-b][1,3]thiazol-5-yl)methyl]-5,6-dimethoxy-3-methylbenzene-1,4-diol [Andreani 2004]; NADH + 2-[(2-chloro-6-phenylimidazo[2,1-b][1,3]thiazol-5-yl)methyl]-5,6-dimethoxy-3-methylbenzo-1,4-quinone -> NAD+ + 2-[(2-chloro-6-phenylimidazo[2,1-b][1,3]thiazol-5-yl)methyl]-5,6-dimethoxy-3-methylbenzene-1,4-diol [Andreani 2004]; NADH + 2-[(6-chloro-2,3-dihydroimidazo[2,1-b][1,3]thiazol-5-yl)methyl]-5,6-dimethoxy-3-methylbenzo-1,4-quinone -> NAD+ + 2-[(6-chloro-2,3-dihydroimidazo[2,1-b][1,3]thiazol-5-yl)methyl]-5,6-dimethoxy-3-methylbenzene-1,4-diol [Andreani 2004]; NADH + 2-[(6-chloro-2-methylimidazo[2,1-b][1,3]thiazol-5-yl)methyl]-5,6-dimethoxy-3-methylbenzo-1,4-quinone -> NAD+ + 2-[(6-chloro-2-methylimidazo[2,1-b][1,3]thiazol-5-yl)methyl]-5,6-dimethoxy-3-methylbenzene-1,4-diol [Andreani 2004]; NADH + 2-[(6-chloroimidazo[2,1-b][1,3]thiazol-5-yl)methyl]-5,6-dimethoxy-3-methylbenzo-1,4-quinone -> NAD+ + 2-[(6-chloroimidazo[2,1-b][1,3]thiazol-5-yl)methyl]-5,6-dimethoxy-3-methylbenzene-1,4-diol [Andreani 2004]; NADH + coenzyme Q0 -> NAD+ + ? [Andreani 2004]; NADH + coenzyme Q1 -> NAD+ + ? [Andreani 2004]; NADH + H+ + coenzyme Q1 -> NAD+ + reduced coenzyme Q1 (ordered sequential mechanism in which the order of substrate binding and product release is coenzyme Q1, NADH, NAD+ and reduced coenzyme coenzyme Q1) [Nakashima 2002]; NADH + H+ + coenzyme Q2 -> NAD+ + reduced coenzyme Q2 [Hano 2003a]; NADH + decylubiquinone -> NAD+ + decylubiquinol (ordered sequential mechanism in which the order of substrate bindings and product release is: NADH, decylubiquinone, decylubiquinol, NAD+) [Hano 2003b]
Substrates and products in Bos taurus: NADH + 2,3-dimethoxy-5-methyl-6-isoprenyl-1,4-benzoquinone -> NAD+ + ? [Loskovich 2005]; NADH + ubiquinone-2 -> NAD+ + ubiquinol-2 [Sherwood 2006]; NADH + ubiquinone-10 -> NAD+ + ubiquinol-10 [Yano 2005, Sharpley 2006a]; NADH + n-decylubiquinone + H+ -> NAD+ + n-decylubiquinol [Duval 2006]; NADH + menadione -> NAD+ + reduced menadione [Chen 2005]; NADH + ubiquinone-1 -> NAD+ + reduced ubiquinone-1 [Chen 2005]; NADH + hexaamineruthenium(III) chloride -> NAD+ + ? [Sharpley 2006b]; NADH + O2 -> NAD+ + superoxide radical (addition of NADH, but not decylubiquinol, leads to superoxide production) [Kussmaul 2006]; complex I also shows NADH oxidase activity [Abe 2008]; NADH + H+ + ubiquinone-1 -> NAD+ + ubiquinol-1 [Abe 2008, Murai 2009, Bironaite 1991]; NADH + H+ + decylubiquinone -> NAD+ + decylubiquinol [King 2009]; NADH + H+ + idebenone -> NAD+ + ? (studies of ubiquinone reduction by isolated complex I are problematic because the extremely hydrophobic natural substrate, ubiquinone-10, must be substituted with a relatively hydrophilic analogue (such as ubiquinone-1). Hydrophilic ubiquinones are reduced by an additional, non-energy-transducing pathway. Inhibitor-insensitive ubiquinone reduction occurs by a ping-pong type mechanism, catalyzed by the flavin mononucleotide cofactor in the active site for NADH oxidation. Moreover, semiquinones produced at the flavin site initiate redox cycling reactions with molecular oxygen, producing superoxide radicals and hydrogen peroxide. The ubiquinone reactant is regenerated, so the NADH:Q reaction becomes superstoichiometric. Idebenone, an artificial ubiquinone, reacts at the flavin site) [King 2009]; NADH + H+ + ubiquinone-0 -> NAD+ + ubiquinol-0 [King 2009]; NADH + H+ + ubiquinone-1 -> NAD+ + ubiquinol-1 (studies of ubiquinone reduction by isolated complex I are problematic because the extremely hydrophobic natural substrate, ubiquinone-10, must be substituted with a relatively hydrophilic analogue (such as ubiquinone-1). Hydrophilic ubiquinones are reduced by an additional, non-energy-transducing pathway. Inhibitor-insensitive ubiquinone reduction occurs by a ping-pong type mechanism, catalyzed by the flavin mononucleotide cofactor in the active site for NADH oxidation. Moreover, semiquinones produced at the flavin site initiate redox cycling reactions with molecular oxygen, producing superoxide radicals and hydrogen peroxide. The ubiquinone reactant is regenerated, so the NADH:Q reaction becomes superstoichiometric. Idebenone, an artificial ubiquinone, reacts at the flavin site) [King 2009]
Substrates and products in Bos taurus: NADH + H+ + ubiquinone-10 -> NAD+ + ubiquinol-10 (studies of ubiquinone reduction by isolated complex I are problematic because the extremely hydrophobic natural substrate, ubiquinone-10, must be substituted with a relatively hydrophilic analogue (such as ubiquinone-1). Hydrophilic ubiquinones are reduced by an additional, non-energy-transducing pathway. Inhibitor-insensitive ubiquinone reduction occurs by a ping-pong type mechanism, catalyzed by the flavin mononucleotide cofactor in the active site for NADH oxidation. Moreover, semiquinones produced at the flavin site initiate redox cycling reactions with molecular oxygen, producing superoxide radicals and hydrogen peroxide. The ubiquinone reactant is regenerated, so the NADH:Q reaction becomes superstoichiometric. Idebenone, an artificial ubiquinone, reacts at the flavin site) [King 2009]; NADH + H+ + decylubiquinone -> NAD+ + decylubiquinol (decylubiquinone is slightly better than ubiquinone-1 as electron acceptor) [Ohnishi 2008]; NADH + H+ + ubiquinone-1 -> NAD+ + ubiquinol-1 (formation of the semiquinone signals during steady state electron transfer from NADH to ubiquinone-1) [Ohnishi 2008]; NADH + H+ + 1,4-benzoquinone -> NAD+ + 1,4-benzoquinol [Bironaite 1991]; NADH + H+ + 1,4-naphthoquinone -> NAD+ + 1,4-naphthoquinol [Bironaite 1991]; NADH + H+ + 2,5-dimethyl-1,4-benzoquinone -> NAD+ + 2,5-dimethyl-1,4-benzoquinol [Bironaite 1991]; NADH + H+ + 2-methyl-1,4-benzoquinone -> NAD+ + 2-methyl-1,4-benzoquinol [Bironaite 1991]; NADH + H+ + 2-methyl-1,4-naphthoquinone -> NAD+ + 2-methyl-1,4-naphthoquinol [Bironaite 1991]; NADH + H+ + 4-nitroacetophenone -> NAD+ + ? [Bironaite 1991]; NADH + H+ + 4-nitrobenzaldehyde -> NAD+ + ? [Bironaite 1991]; NADH + H+ + 4-nitrobenzoic acid -> NAD+ + ? [Bironaite 1991]; NADH + H+ + 5,8-dioxo-1,4-naphthoquinone -> NAD+ + 5,8-dioxo-1,4-naphthoquinol [Bironaite 1991, Cenas 1991]; NADH + H+ + 5-oxo-1,4-naphthoquinone -> NAD+ + 5-oxo-1,4-naphthoquinol [Bironaite 1991]; NADH + H+ + 9,10-phenanthrenequinone -> NAD+ + 9,10-phenanthrenequinol [Bironaite 1991]; NADH + H+ + adriamycin -> NAD+ + ? [Bironaite 1991]; NADH + H+ + nifuroxime -> NAD+ + ? [Bironaite 1991]; NADH + H+ + nitrobenzene -> NAD+ + ? [Bironaite 1991]; NADH + H+ + nitrofurantoin -> NAD+ + ? [Bironaite 1991]; NADH + H+ + tetramethyl-1,4-benzoquinone -> NAD+ + tetramethyl-1,4-benzoquinol [Bironaite 1991]; NADH + H+ + ubiquinone -> NAD+ + ubiquinol [Cenas 1991]; the enzyme shows also rotenone-insensitive NADH:hexaammineruthenium III (HAR) oxidoreductase activity [Grivennikova 2011]
Substrates and products in Bos taurus: the positively-charged electron acceptors paraquat and hexaammineruthenium(III) react with the nucleotide-bound reduced flavin in complex I, by an unusual ternary mechanism, overview. The mechanism for paraquat reduction defines another mechanism for superoxide production by complex I by redox cycling [Birrell 2011]; NADH + ubiquinone-10 + 5 H+[side 1] -> NAD+ + ubiquinol-10 + 4 H+[side 2] [Jones 2016]
Cofactors in Bos taurus: FMN (contains 1 FMN per 650000 Da enzyme) [Hatefi 1976]; NADH [Hatefi 1976, Ragman 1986, Finel 1994, Kowal 1986, Ushakova 1999, Satoh 1996, Grivennikova 2001, Degli Esposti 1994, Hatefi 1985, Yagi 1990, Galante 1979, Zakharova 2002, Grivennikova 2003b, Nakashima 2002, Hano 2003b, Loskovich 2005, Sherwood 2006, Abe 2005, Yano 2005, Sharpley 2006a, Duval 2006, Fujita 2006, Vinogradov 2005, Gostimskaya 2006, Ichimaru 2006]; NADH [Chen 2005, Sharpley 2006b, Gabaldon 2005, Kussmaul 2006, Abe 2008, Reda 2008, King 2009, Ohnishi 2008, Murai 2009, Ohnishi 2010, Bironaite 1991, Cenas 1991, Chen 2010, Grivennikova 2011, Birrell 2011, Roberts 2012]; Ubiquinone-10 (the enzyme contains 4.2-4.5 mol of ubiquinone-10 per 650000 Da enzyme) [Hatefi 1976]; FMN (enzyme contains FMN) [Ragman 1986, Finel 1994, Hatefi 1985]; FMN [Yagi 1990, Sherwood 2006, Vinogradov 2005, Kussmaul 2006, Bironaite 1991, Cenas 1991]; FAD (enzyme contains 13.47 nM of FMN per mg of enzyme) [Galante 1979]; NADH (binding to the enzyme results in a conformational change, in the coenzyme Q binding site, which enables the site to accept coenzyme Q with a side chain significantly larger than one isoprenoid unit) [Hano 2003a]; FMN (contains FMN) [Reda 2008]; FMN (contains non-covalently bound flavin mononucleotide. Hydrophilic ubiquinones are reduced by an additional, non-energy-transducing pathway. Inhibitor-insensitive ubiquinone reduction occurs by a ping-pong type mechanism, catalyzed by the flavin mononucleotide cofactor in the active site for NADH oxidation) [King 2009]; iron-sulfur centre (the enzyme contains 8-9 iron-sulfur clusters) [Bironaite 1991]; ubiquinone [Bironaite 1991, Cenas 1991]; iron-sulfur centre [Cenas 1991]; NADH (the adenosine moiety is crucial for binding, while the nicotinamide is detrimental to binding) [Birrell 2013]
Metals and ions in Bos taurus: Iron (contains 4 major iron centers, contains 16-18 gatoms of iron per 650000 Da enzyme) [Hatefi 1976]; Iron (enzyme contains Fe-S clusters) [Ragman 1986, Finel 1994, Galante 1979]; Iron (the NADH:ubiquinone oxidoreductase complex is composed of three distinct fragments: 1. IP: a water soluble Fe-S-protein that is composed of 5-6 polypeptides and contains four Fe-S clusters, 2. FP: a water-soluble Fe-S-flavoprotein that is composed of three polypeptides and contains FMN and two Fe-S clusters, 3. a water-insoluble fraction containing phospholipids and hydrophobic polypeptides) [Ragman 1986]; Iron (one binuclear and three tetranuclear NADH-reducible iron-sulfur clusters) [Kowal 1986]; Iron (5 binuclear and three tetranuclear iron-sulfur clusters) [Hatefi 1985]; Fe-S (contains two [2Fe-2S] clusters and six [4Fe-4S] clusters) [Sherwood 2006]; Fe-S [Vinogradov 2005]; Fe (contains eight iron-sulfur clusters. Seven of them transfer electrons between the flavin and the quinone-binding site, and one is on the opposite side of the flavin. Reduction of the iron-sulfur clusters in mitochondrial NADH:ubiquinone oxidoreductase (complex I) by the very low potential reductant EuII-diethylenetriamine-N,N,N',N'',N''-pentaacetate) [Reda 2008]; Fe (contains eight iron-sulfur clusters) [King 2009]
Activators (+) in Bos taurus: brief exposure of the thermally deactivated mitochondria with malate/glutamate, NAD+ and cytochrome c induced reactivation of the inactivated enzyme, exposure to 37°C induces deactivation of complex I [Grivennikova 2001]; ADP (4.5fold activation of NADH:ubiquinone oxidoreductase at 0.1 M) [Grivennikova 2011]; ATP (10fold activation of NADH:ubiquinone oxidoreductase at 0.1 M, ATP in the micromolar concentration range specifically stimulates the NADH:hexaammineruthenium(III) (HAR) reductase activity catalyzed by eukaryotic complex I when assayed at low NADH and acceptor concentrations) [Grivennikova 2011]; no activation by adenylylimidodiphosphate, GTP, GDP, adenosine, AMP, cAMP, and CTP [Grivennikova 2011]; ADP-ribose [Birrell 2011]; ATP [Birrell 2011]; NADH, ATP, ADP and ADP-ribose stimulate the enzyme reactions, indicating that the positively-charged acceptors interact with their negatively charged phosphates. In contrast to direct O2 reduction the rate is stimulated, not inhibited, by high NADH concentrations. When NADH, ADP, ATP and ADP-ribose bind to the reduced flavin they stimulate paraquat and HAR reduction, but inhibit FeCN, APAD+ and O2 reduction. Adenosine, which lacks phosphates, does not stimulate the reaction with hexaammineruthenium(III), HAR, ternary mechanism of HAR and paraquat reduction,overview [Birrell 2011]; NADH [Birrell 2011]
Inhibitors (-) in Bos taurus: barbiturates [Hatefi 1976]; Demerol [Hatefi 1976]; piercidin A [Hatefi 1976]; rotenone [Hatefi 1976, Degli Esposti 1994, Hatefi 1985, Grivennikova 2003b, Sharpley 2006a, Kussmaul 2006, Murai 2009]; Triton X-100 (specific inhibitor of ubiquinone reduction by complex I) [Ushakova 1999]; 4-(4-tert-butyl-phenoxy)-N-(3,4-dimethoxy-benzyl)-benzamide [Satoh 1996]; capsaicin (and synthetic capsaicin analogue. Several synthetic capsaicins discriminate between NDH-1 and NDH-2 much better than natural capsaicin) [Satoh 1996]; Mg2+ (inhibition of the enzyme in its inactive form, in its active form the enzyme complex is not sensitive) [Grivennikova 2001]; NEM (inhibition of the enzyme in its inactive form, in its active form the enzyme complex is not sensitive) [Grivennikova 2001]; molvizarin [Degli Esposti 1994]; otivarin [Degli Esposti 1994]; piercidin [Degli Esposti 1994]; rolliniastatin-1 [Degli Esposti 1994]; rolliniastatin-2 [Degli Esposti 1994]; squamocin [Degli Esposti 1994]; ferricyanide (inhibits the interaction of the oxidized enzyme with NADH) [Hatefi 1985]; NADH (inhibits the interaction of the reduced enzyme with ferricyanide) [Hatefi 1985]; capsaicin (inhibition of enzymes involved in energy coupling site) [Yagi 1990]; 5BM-GX (inhibits transhydrogenation reaction with NADH and 3'-acetyl pyridine adenine dinucleotide) [Zakharova 2002]; AMS-GX (inhibits transhydrogenation reaction with NADH and 3'-acetyl pyridine adenine dinucleotide) [Zakharova 2002]; ADP-ribose (competitive with NADH) [Grivennikova 2003b]; Triton X-100 [Grivennikova 2003b]; 2,3-dimethoxy-5-methyl-6-[(6-methylimidazo[2,1-b][1,3]thiazol-5-yl)methyl]benzo-1,4-quinone (0.00028 mM, NADH-coenzyme Q1 activity) [Andreani 2004]; 2-[(2,6-dimethylimidazo[2,1-b][1,3]thiazol-5-yl)methyl]-5,6-dimethoxy-3-methylbenzo-1,4-quinone (0.00077 mM, NADH-coenzyme Q1 activity) [Andreani 2004]; 2-[(6-chloro-2,3-dihydroimidazo[2,1-b][1,3]thiazol-5-yl)methyl]-5,6-dimethoxy-3-methylbenzo-1,4-quinone (0.00065 mM, NADH-coenzyme Q1 activity) [Andreani 2004]; 2-[(6-chloro-2-methylimidazo[2,1-b][1,3]thiazol-5-yl)methyl]-5,6-dimethoxy-3-methylbenzo-1,4-quinone (0.00025 mM, NADH-coenzyme Q1 activity) [Andreani 2004]; 2-[(6-chloroimidazo[2,1-b][1,3]thiazol-5-yl)methyl]-5,6-dimethoxy-3-methylbenzo-1,4-quinone (0.00096 mM, NADH-coenzyme Q1 activity) [Andreani 2004]; NAD+ (product inhibition) [Nakashima 2002]; reduced coenzyme Q1 (product inhibition) [Nakashima 2002]; rotenone (150 nM, 85% inhibition in presence of 0.01 mM NADH, inhibition is independent of coenzyme Q1 concentration below 0.05 mM, rotenone sensitivity decreases significantly with coenzyme Q1 concentration above 0.1 mM) [Nakashima 2002]
Inhibitors (-) in Bos taurus: palmitate (IC50: 0.009 mM, at 25°C and pH 8.0) [Loskovich 2005]; piericidin (the residual activity in the presence of saturating palmitate is completely (>90%) inhibited by piericidin) [Loskovich 2005]; Piericidin A (0.0023 mM) [Sherwood 2006]; rotenone (0.00025 mM) [Sherwood 2006]; (1R)-1-[(2R,2'R,5R,5'R)-5'-[(1R)-1-hydroxyundecyl]octahydro-2,2'-bifuran-5-yl]undeca-3,5,7,9-tetrayn-1-ol (IC50: 0.000172 mM) [Abe 2005]; (1R,1'R)-1,1'-(2R,2'R,5R,5'R)-octahydro-2,2'-bifuran-5,5'-diyldiundecan-1-ol (IC50: 0.0000016 mM) [Abe 2005]; (1R,1'S)-1,1'-(2R,5R)-tetrahydrofuran-2,5-diylditridecan-1-ol (IC50: 0.025 mM) [Abe 2005]; (5S)-3-[(10R)-10-hydroxy-10-[(2R,2'R,5R,5'R)-5'-[(1R)-1 hydroxyundecyl]octahydro-2,2'-bifuran-5-yl]decyl]-5-methylfuran-2(5H)-one (IC50: 0.0000012 mM) [Abe 2005]; (5S)-3-[(13R)-13-hydroxy-13-[(2R,2'R,5R,5'R)-5'-[(1R)-1-hydroxyundecyl]octahydro-2,2'-bifuran-5-yl]tridec-8-yn-1-yl]-5-methylfuran-2(5H)-one (IC50: 0.00000083 mM) [Abe 2005]; (5S)-3-[(13R)-13-hydroxy-13-[(2R,2'R,5R,5'R)-5'-[(1R)-1-hydroxyundecyl]octahydro-2,2'-bifuran-5-yl]trideca-4,6,8,10-tetrayn-1-yl]-5-methylfuran-2(5H)-one (IC50: 0.0000017 mM) [Abe 2005]; (5S)-3-[(13R)-13-hydroxy-13-[(2R,2'R,5R,5'R)-5'-[(1S)-1-hydroxyundecyl]octahydro-2,2'-bifuran-5-yl]tridec-10-yn-1-yl]-5-methylfuran-2(5H)-one (IC50: 0.000001 mM) [Abe 2005]; (5S)-3-[(13R)-13-hydroxy-13-[(2R,2'R,5R,5'R)-5'-[(1S)-1-hydroxyundecyl]octahydro-2,2'-bifuran-5-yl]tridec-4-yn-1-yl]-5-methylfuran-2(5H)-one (IC50: 0.00000085 mM) [Abe 2005]; (5S)-3-[(13R)-13-hydroxy-13-[(2R,5R)-5-[(1S)-1-hydroxytridecyl]tetrahydrofuran-2-yl]trideca-4,6,8,10-tetrayn-1-yl]-5-methylfuran-2(5H)-one (IC50: 0.00028 mM) [Abe 2005]; (5S)-3-[(13R)-13-hydroxy-13-[(2R,5R)-5-[(1S)-1-hydroxytridecyl]tetrahydrofuran-2-yl]tridecyl]-5-methylfuran-2(5H)-one (IC50: 0.0000023 mM) [Abe 2005]; (5S)-3-[(13S)-13-hydroxy-13-[(2R,5R)-5-[(1S)-1-hydroxytriecyl]tetrahydrofuran-2-yl]tridecyl]-5-methylfuran-2(5H)-one (IC50: 0.0000051 mM) [Abe 2005]; (5S)-3-[(16R)-16-hydroxy-16-[(2R,2'R,5R,5'R)-5'-[(1R)-1-hydroxyundecyl]octahydro-2,2'-bifuran-5-yl]hexadecyl]-5-methylfuran-2(5H)-one (IC50: 0.000013 mM) [Abe 2005]; (5S)-3-[(19R)-19-hydroxy-19-[(2R,2'R,5R,5'R)-5'-[(1R)-1-hydroxyundecyl]octahydro-2,2'-bifuran-5-yl]nonadecyl]-5-methylfuran-2(5H)-one (IC50: 0.000271 mM) [Abe 2005]; (5S)-3-[(2E,13R)-13-hydroxy-13-[(2R,2'R,5R,5'R)-5'-[(1R)-1-hydroxyundecyl]octahydro-2,2'-bifuran-5-yl]tridec-2-en-4-yn-1-yl]-5-methylfuran-2(5H)-one (IC50: 0.0000011 mM) [Abe 2005]
Inhibitors (-) in Bos taurus: (5S)-3-[(5R)-5-hydroxy-5-[(2R,2'R,5R,5'R)-5'-[(1R)-1-hydroxyundecyl]octahydro-2,2'-bifuran-5-yl]pentyl]-5-methylfuran-2(5H)-one (IC50: 0.000014 mM) [Abe 2005]; (5S)-3-[(7E,13S)-13-hydroxy-13-[(2R,5R)-5-[(1S)-1-hydroxytridecyl]tetrahydrofuran-2-yl]tridec-7-en-9-yn-1-yl]-5-methylfuran-2(5H)-one (IC50: 0.0000052 mM) [Abe 2005]; (5S)-3-[(8E,13R)-13-hydroxy-13-[(2R,2'R,5R,5'R)-5'-[(1S)-1-hydroxyundecyl]octahydro-2,2'-bifuran-5-yl]tridec-8-en-10-yn-1-yl]-5-methylfuran-2(5H)-one (IC50: 0.00000092 mM) [Abe 2005]; (5S)-3-[(8R)-8-hydroxy-8-[(2R,2'R,5R,5'R)-5'-[(1R)-1-hydroxyundecyl]octahydro-2,2'-bifuran-5-yl]octyl]-5-methylfuran-2(5H)-one (IC50: 0.0000016 mM) [Abe 2005]; bullatacin (IC50: 0.00000083 mM) [Abe 2005]; Piericidin A (IC50: 0.0000013 mM) [Abe 2005]; squamocin M (IC50: 0.00000085 mM) [Abe 2005]; rotenone (0.001 mM, 90% inhibition) [Yano 2005, Duval 2006]; 1-Geranyl-2-methylbenzimidazole (0.001 mM, 87% inhibition) [Duval 2006]; 2-n-decyl-4-quinazolinylamine (0.001 mM, 73% inhibition) [Duval 2006]; 37-methoxyquinoxalinone (IC50: 10 nM) [Duval 2006]; 39-pyridopyrazinone (IC50: 17 nM) [Duval 2006]; benzimidazole (0.001 mM, 72% inhibition) [Duval 2006]; benzoxazinone (0.001 mM, 76% inhibition) [Duval 2006]; imidazole (0.001 mM, 75% inhibition) [Duval 2006]; Myxothiazol (IC50: 170 nM) [Duval 2006]; quinoxalinone (0.001 mM, 79% inhibition) [Duval 2006]; rolliniastatin-2 (0.001 mM, 92% inhibition) [Duval 2006]; squamocin (0.001 mM, 88% inhibition) [Duval 2006]; squamocin-quinoxalinone [Duval 2006]; squamocin-triazine [Duval 2006]; (1R,1'R)-1,1'-(2R,2'R,5R,5'R)-octahydro-2,2'-bifuran-5,5'-diylbis(5-[4-[(E)-(4-butylphenyl)diazenyl]phenoxy]pentan-1-ol) (48 nM, 70% inhibition) [Fujita 2006]; (1R,1'R)-1,1'-(2R,2'R,5R,5'R)-octahydro-2,2'-bifuran-5,5'-diylbis(5-[4-[(Z)-(4-butylphenyl)diazenyl]phenoxy]pentan-1-ol) (48 nM, 70% inhibition) [Fujita 2006]; (1R,1'R)-1,1'-(2R,2'R,5R,5'R)-octahydro-2,2'-bifuran-5,5'-diylbis[6-(2-butylphenoxy)hexan-1-ol] (IC50: 1000 nM) [Fujita 2006]; (1R,1'R)-1,1'-(2R,2'R,5R,5'R)-octahydro-2,2'-bifuran-5,5'-diylbis[6-(4-butylphenoxy)hexan-1-ol] (IC50: 0.83 nM) [Fujita 2006]; NAD+ (weak inhibitor) [Vinogradov 2005]; rotenone (0.01 mM, complete inhibition) [Vinogradov 2005]; insensitive to 0.5 mM 5,5-dithiobis-(2-nitrobenzoate) and 10 mM oxidized glutathione at pH 8.0 [Gostimskaya 2006]; N-ethylmaleimide (0.5 mM, strong inhibition) [Gostimskaya 2006]; (1R)-1-[(2R,2'R,5R,5'R)-5'-[(1R)-1-hydroxy-5-propyloctyl]octahydro-2,2'-bifuran-5-yl]-5-propylnonan-1-ol (IC50: 870 nM) [Ichimaru 2006]

References:
[Hatefi 1976] Hatefi, Y. The enzymes and the enzyme complexes of the mitochondrial oxidative phosphorylation system (1976), The Enzymes of Biological Membranes (Martonosi, A. V. , ed. ) Plenum, New York, 4, 3-41.
[Ragman 1986] Ragman, C.I.; Hatefi, Y. Isolation of the iron-sulfur-containing polypeptides of NADH: oxidoreductase ubiquinone (1986), Methods Enzymol., 126, 360-369.
[Finel 1994] Finel, M.; Majander, A.S.; Tyynelae, J.; De Jong, A.M.P.; Albracht, S.P.J.; Wikstroem, M. Isolation and characterization of subcomplexes of the mitochondrial NADH:ubiquinone oxidoreductase (complex I) (1994), Eur. J. Biochem., 226, 237-242.
[Kowal 1986] Kowal, A.T.; Morningstar, J.E.; Johnson, M.K.; Ramsay, R.R.; Singer, T.P. Spectroscopic characterization of the number and type of iron-sulfur clusters in NADH:ubiquinone oxidoreductase (1986), J. Biol. Chem., 261, 9239-9245.
[Ushakova 1999] Ushakova, A.V.; Grivennikova, V.G.; Ohnishi, T.; Vinogradov, A.D. Triton X-100 as a specific inhibitor of the mammalian NADH-ubiquinone oxidoreductase (Complex I) (1999), Biochim. Biophys. Acta, 1409, 143-153.
[Satoh 1996] Satoh, T.; Miyoshi, H.; Sakamoto, K.; Iwamura, H. Comparison of the inhibitory action of synthetic capsaicin analogs with various NADH-ubiquinone oxidoreductases (1996), Biochim. Biophys. Acta, 1273, 21-30.
[Grivennikova 2001] Grivennikova, V.G.; Kapustin, A.N.; Vinogradov, A.D. Catalytic activity of NADH-ubiquinone oxidoreductase (complex I) in intact mitochondria: evidence for the slow active/inactive transition (2001), J. Biol. Chem., 276, 9038-9044.
[Degli Esposti 1994] Degli Esposti, M.; Ghelli, A.; Ratta, M.; Cortes, D.; Estornell, E. Natural substances (acetogenins) from the family Annonaceae are powerful inhibitors of mitochondrial NADH dehydrogenase (complex I) (1994), Biochem. J., 301, 161-167.
[Hatefi 1985] Hatefi, Y. The mitochondrial electron transport and oxidative phosphorylation system (1985), Annu. Rev. Biochem., 54, 1015-1069.
[Yagi 1990] Yagi, T. Inhibition by capsaicin of NADH-quinone oxidoreductase is correlated with the presence of energy-coupling site 1 in various organisms (1990), Arch. Biochem. Biophys., 281, 305-311.
[Galante 1979] Galante, Y.M.; Hatefi, Y. Purification and molecular and enzymic properties of mitochondrial NADH dehydrogenase (1979), Arch. Biochem. Biophys., 192, 559-568.
[Zakharova 2002] Zakharova, N.V.; Zharova, T.V. Kinetic mechanism of mitochondrial NADH:ubiquinone oxidoreductase interaction with nucleotide substrates of the transhydrogenase reaction (2002), Biochemistry, 67, 1395-1404.
[Grivennikova 2003b] Grivennikova, V.G.; Roth, R.; Zakharova, N.V.; Hagerhall, C.; Vinogradov, A.D. The mitochondrial and prokaryotic proton-translocating NADH:ubiquinone oxidoreductases: similarities and dissimilarities of the quinone-junction sites (2003), Biochim. Biophys. Acta, 1607, 79-90.
[Andreani 2004] Andreani, A.; Granaiola, M.; Leoni, A.; Locatelli, A.; Morigi, R.; Rambaldi, M.; Recanatini, M.; Lenaz, G.; Fato, R.; Bergamini, C. Effects of new ubiquinone-imidazo[2,1-b]thiazoles on mitochondrial complex I (NADH-ubiquinone reductase) and on mitochondrial permeability transition pore (2004), Bioorg. Med. Chem., 12, 5525-5532.
[Nakashima 2002] Nakashima, Y.; Shinzawa-Itoh, K.; Watanabe, K.; Naoki, K.; Hano, N.; Yoshikawa, S. Steady-state kinetics of NADH:coenzyme Q oxidoreductase isolated from bovine heart mitochondria (2002), J. Bioenerg. Biomembr., 34, 11-19.
[Hano 2003a] Hano, N.; Nakashima, Y.; Shinzawa-Itoh, K.; Yoshikawa, S. Effect of the side chain structure of coenzyme Q on the steady state kinetics of bovine heart NADH:coenzyme Q oxidoreductase (2003), J. Bioenerg. Biomembr., 35, 257-265.
[Hano 2003b] Hano, N.; Nakashima, Y.; Shinzawa-Itoh, K.; Terada, H.; Yoshikawa, S. Effect of pH on the steady state kinetics of bovine heart NADH:coenzyme Q oxidoreductase (2003), J. Bioenerg. Biomembr., 35, 419-425.
[Loskovich 2005] Loskovich, M.V.; Grivennikova, V.G.; Cecchini, G.; Vinogradov, A.D. Inhibitory effect of palmitate on the mitochondrial NADH:ubiquinone oxidoreductase (complex I) as related to the active-de-active enzyme transition (2005), Biochem. J., 387, 677-683.
[Sherwood 2006] Sherwood, S.; Hirst, J. Investigation of the mechanism of proton translocation by NADH:ubiquinone oxidoreductase (complex I) from bovine heart mitochondria: does the enzyme operate by a Q-cycle mechanism? (2006), Biochem. J., 400, 541-550.
[Abe 2005] Abe, M.; Murai, M.; Ichimaru, N.; Kenmochi, A.; Yoshida, T.; Kubo, A.; Kimura, Y.; Moroda, A.; Makabe, H.; Nishioka, T.; Miyoshi, H. Dynamic function of the alkyl spacer of acetogenins in their inhibitory action with mitochondrial complex I (NADH-ubiquinone oxidoreductase) (2005), Biochemistry, 44, 14898-14906.
[Yano 2005] Yano, T.; Dunham, W.R.; Ohnishi, T. Characterization of the delta muH+-sensitive ubisemiquinone species (SQ(Nf)) and the interaction with cluster N2: new insight into the energy-coupled electron transfer in complex I (2005), Biochemistry, 44, 1744-1754.
[Sharpley 2006a] Sharpley, M.S.; Shannon, R.J.; Draghi, F.; Hirst, J. Interactions between phospholipids and NADH:ubiquinone oxidoreductase (complex I) from bovine mitochondria (2006), Biochemistry, 45, 241-248.
[Duval 2006] Duval, R.A.; Lewin, G.; Peris, E.; Chahboune, N.; Garofano, A.; Droese, S.; Cortes, D.; Brandt, U.; Hocquemiller, R. Heterocyclic analogues of squamocin as inhibitors of mitochondrial complex I. On the role of the terminal lactone of annonaceous acetogenins (2006), Biochemistry, 45, 2721-2728.
[Fujita 2006] Fujita, D.; Murai, M.; Nishioka, T.; Miyoshi, H. Light control of mitochondrial complex I activity by a photoresponsive inhibitor (2006), Biochemistry, 45, 6581-6586.
[Vinogradov 2005] Vinogradov, A.D.; Grivennikova, V.G. Generation of superoxide-radical by the NADH:ubiquinone oxidoreductase of heart mitochondria (2005), Biochemistry (Moscow), 70, 120-127.
[Gostimskaya 2006] Gostimskaya, I.S.; Cecchini, G.; Vinogradov, A.D. Topography and chemical reactivity of the active-inactive transition-sensitive SH-group in the mitochondrial NADH:ubiquinone oxidoreductase (Complex I) (2006), Biochim. Biophys. Acta, 1757, 1155-1161.
[Ichimaru 2006] Ichimaru, N.; Abe, M.; Murai, M.; Senoh, M.; Nishioka, T.; Miyoshi, H. Function of the alkyl side chains of Deltalac-acetogenins in the inhibitory effect on mitochondrial complex I (NADH-ubiquinone oxidoreductase) (2006), Bioorg. Med. Chem. Lett., 16, 3555-3558.
[Chen 2005] Chen, Y.R.; Chen, C.L.; Zhang, L.; Green-Church, K.B.; Zweier, J.L. Superoxide generation from mitochondrial NADH dehydrogenase induces self-inactivation with specific protein radical formation (2005), J. Biol. Chem., 280, 37339-37348.
[Sharpley 2006b] Sharpley, M.S.; Hirst, J. The inhibition of mitochondrial complex I (NADH:ubiquinone oxidoreductase) by Zn2+ (2006), J. Biol. Chem., 281, 34803-34809.
[Gabaldon 2005] Gabaldon, T.; Rainey, D.; Huynen, M.A. Tracing the evolution of a large protein complex in the eukaryotes, NADH:ubiquinone oxidoreductase (Complex I) (2005), J. Mol. Biol., 348, 857-870.
[Kussmaul 2006] Kussmaul, L.; Hirst, J. The mechanism of superoxide production by NADH:ubiquinone oxidoreductase (complex I) from bovine heart mitochondria (2006), Proc. Natl. Acad. Sci. USA, 103, 7607-7612.
[Abe 2008] Abe, M.; Kubo, A.; Yamamoto, S.; Hatoh, Y.; Murai, M.; Hattori, Y.; Makabe, H.; Nishioka, T.; Miyoshi, H. Dynamic function of the spacer region of acetogenins in the inhibition of bovine mitochondrial NADH-ubiquinone oxidoreductase (complex I) (2008), Biochemistry, 47, 6260-6266.
[Reda 2008] Reda, T.; Barker, C.D.; Hirst, J. Reduction of the iron-sulfur clusters in mitochondrial NADH:ubiquinone oxidoreductase (complex I) by EuII-DTPA, a very low potential reductant (2008), Biochemistry, 47, 8885-8893.
[King 2009] King, M.S.; Sharpley, M.S.; Hirst, J. Reduction of hydrophilic ubiquinones by the flavin in mitochondrial NADH:ubiquinone oxidoreductase (Complex I) and production of reactive oxygen species (2009), Biochemistry, 48, 2053-2062.
[Ohnishi 2008] Ohnishi, T.; Ohnishi, S.T.; Shinzawa-Ito, K.; Yoshikawa, S. Functional role of coenzyme Q in the energy coupling of NADH-CoQ oxidoreductase (Complex I): stabilization of the semiquinone state with the application of inside-positive membrane potential to proteoliposomes (2008), Biofactors, 32, 13-22.
[Chapuis 2009] Chapuis, J.C.; Khdour, O.; Cai, X.; Lu, J.; Hecht, S.M. Synthesis and characterization of Deltalac-acetogenins that potently inhibit mitochondrial complex I (2009), Bioorg. Med. Chem., 17, 2204-2209.
[Murai 2009] Murai, M.; Sekiguchi, K.; Nishioka, T.; Miyoshi, H. Characterization of the inhibitor binding site in mitochondrial NADH-ubiquinone oxidoreductase by photoaffinity labeling using a quinazoline-type inhibitor (2009), Biochemistry, 48, 688-698.
[Ohnishi 2010] Ohnishi, S.T.; Salerno, J.C.; Ohnishi, T. Possible roles of two quinone molecules in direct and indirect proton pumps of bovine heart NADH-quinone oxidoreductase (complex I) (2010), Biochim. Biophys. Acta, 1797, 1891-1893.
[Bironaite 1991] Bironaite, D.; Cenas, N.; Kulys, J. The rotenone-insensitive reduction of quinones and nitrocompounds by mitochondrial NADH:ubiquinone reductase (1991), Biochim. Biophys. Acta, 1060, 203-209.
[Cenas 1991] Cenas, N.; Bironaite, D.; Kulys, J. On the mechanism of rotenone-insensitive reduction of quinones by mitochondrial NADH:ubiquinone reductase. The high affinity binding of NAD+ and NADH to the reduced enzyme form (1991), FEBS Lett., 284, 192-194.
[Birrell 2013] Birrell, J.A.; Hirst, J. Investigation of NADH binding, hydride transfer, and NAD+ dissociation during NADH oxidation by mitochondrial complex I using modified nicotinamide nucleotides (2013), Biochemistry, 52, 4048-4055.
[Chen 2010] Chen, X.; Qi, F.; Dash, R.K.; Beard, D.A. Kinetics and regulation of mammalian NADH-ubiquinone oxidoreductase (Complex I) (2010), Biophys. J., 99, 1426-1436.
[Grivennikova 2011] Grivennikova, V.G.; Gladyshev, G.V.; Vinogradov, A.D. Allosteric nucleotide-binding site in the mitochondrial NADH:ubiquinone oxidoreductase (respiratory complex I) (2011), FEBS Lett., 585, 2212-2216.
[Birrell 2011] Birrell, J.A.; King, M.S.; Hirst, J. A ternary mechanism for NADH oxidation by positively charged electron acceptors, catalyzed at the flavin site in respiratory complex I (2011), FEBS Lett., 585, 2318-2322.
[Roberts 2012] Roberts, P.G.; Hirst, J. The deactive form of respiratory complex I from mammalian mitochondria is a Na+/H+ antiporter (2012), J. Biol. Chem., 287, 34743-34751.
[Jones 2016] Jones, A.J.; Blaza, J.N.; Bridges, H.R.; May, B.; Moore, A.L.; Hirst, J. A self-assembled respiratory chain that catalyzes NADH oxidation by ubiquinone-10 cycling between complex I and the alternative oxidase (2016), Angew. Chem. Int. Ed. Engl., 55, 728-731 .